Curated chemical-gene interactions, Comparative Toxicogenomics Database
Organism: Homo sapiens

The compound results in decreased expression of mRNA:
- AQR, ARHGEF18, ATG7, COG3, DDHD2, EVL, GSN, HIPK1, HOMER3, IFITM1, IFT57, ITGB1, KIF3A, MDM4, MERTK, OGT, PEX5, PKIA, PRCP, PRDM2, PTP4A3, RBMX, RGS2, RPL13A, RPL17, RPS27A, RTN1, SLC2A3P1, SNX17, SORL1, STX2, SV2B, TGFBR2, UBA7, ZKSCAN5 (PMID 12890387)
- ALDOA, SLC2A1, STAT1, STAT2, STAT3, STAT4 (PMID 39788167)
- BCL2L1, PIM1 (PMID 24648990)
- DNMT1, DNMT3B (PMID 38766487)
- FGF1, IGF1R (PMID 32431489)
- HDAC1, TLR2 (PMID 28963909)
- BCL2 (PMID 25789073)

The compound results in increased expression of mRNA:
- BTG1, CCL2, CCL3, IGFBP4, SLC38A2, TNFAIP3, TNFAIP8 (PMID 16918137)
- CCNB1, HNRNPC, PSMC2, PSMD1, SKP1 (PMID 12890387)
- BAX, BCL2, MYC (PMID 24648990)
- DNMT1, DNMT3A, DNMT3B (PMID 32431489)
- AIFM1 (PMID 36098742)
- CASP3 (PMID 24026139)
- GATA1 (PMID 28963909)
- MBD2 (PMID 38766487)

The compound results in increased methylation of gene:
- ANP32AP1, DLEU2L, TCAF2, FGF1, GLUD1, HSD3B2, HSPA5, IGF1R, KLF15, KRTAP5-10, LINC00273, MIR302C, MIR3198-2, PGLYRP4, SNX19, SPSB1, TRPC4, TVP23C, VHL, WNT9B (PMID 32431489)

The compound affects the expression of mRNA:
- CCN1, CTDSP1, GOT1, HMOX1, OLFM4, SESN1, SLC1A4, SLC7A11, SPOCK2, TNFRSF19, TRIB3 (PMID 36321791)
- ITGB1, PSMC2, PSMD1 (PMID 12776498)
- BAX, BCL2 (PMID 24026139)
- BTG1, TXNIP (PMID 16562669)
- ZFYVE16 (PMID 16529693)

The compound results in decreased expression of protein:
- LDHA, LDHB, SLC2A1, SLC2A4 (PMID 39788167)
- AKT1, MTOR (PMID 29620191)
- BCL2, BID (PMID 24192507)
- GPX4, SLC7A11 (PMID 36321791)
- HDAC1, TLR2 (PMID 28963909)
- SIRT1 (PMID 18298901)

The compound results in increased expression of protein:
- DNMT1, DNMT3A, DNMT3B (PMID 32431489)
- AIFM1, CYCS (PMID 36098742)
- BAX, CASP3 (PMID 24989285)
- CASP7, TP53 (PMID 29620191)
- ASCL4 (PMID 36321791)
- GATA1 (PMID 28963909)
- ITGAM (PMID 19996592)

The compound analog results in increased expression of mRNA:
- MIR130A, MIR135B, MIR4665, MIR4739, MIR6515, MIR940 (PMID 31692505)
- ITGAM (PMID 18778786)

The compound analog results in decreased expression of mRNA:
- MIR107, MIR10A, MIR4430, MIR4788, MIR6124 (PMID 31692505)
- CHMP5 (PMID 16778962)

The compound results in decreased phosphorylation of protein:
- MAPK1, MAPK3, RAF1 (PMID 36321791)
- AKT1 (PMID 30542770)

The compound analog results in decreased expression of protein:
- BCL2, CDK1, MMP9 (PMID 30320388)

The compound analog results in increased expression of protein:
- CASP7, CASP8 (PMID 30320388)
- ITGAM (PMID 18778786)

The compound affects the expression of protein:
- BCL2, CASP3 (PMID 24026139)

The compound results in increased cleavage of protein:
- CASP3, PARP1 (PMID 30542770)

The compound results in increased degradation of protein:
- CASP3, PARP1 (PMID 17615687)

The compound results in decreased activity of protein:
- ABL1 (PMID 12421474)

The compound results in decreased expression of:
- BIRC5 (PMID 15972126)

The compound results in increased expression of:
- CASP3 (PMID 15972126)

The compound results in increased activity of protein:
- CAT (PMID 19996592)

The compound analog affects the expression of protein:
- CCNB1 (PMID 30320388)

The compound results in increased phosphorylation of protein:
- MAPK8 (PMID 36321791)

The compound results in decreased methylation of promoter:
- PTPN13 (PMID 38766487)

Interactions in context:
- the compound results in decreased expression of and results in decreased activity of ABL1 protein mutant form (PMID 12421474)
- the compound promotes the reaction [2-(4-morpholinyl)-8-phenyl-4H-1-benzopyran-4-one results in decreased phosphorylation of AKT1 protein] (PMID 30542770)
- the compound results in decreased expression of and results in decreased phosphorylation of AKT1 protein (PMID 18298901)
- [the compound co-treated with Sorafenib] results in increased expression of ASCL4 protein (PMID 36321791)
- [2-(4-morpholinyl)-8-phenyl-4H-1-benzopyran-4-one co-treated with the compound] results in increased expression of BAX protein (PMID 30542770)
- the compound affects the expression of and results in increased cleavage of BAX protein (PMID 24026139)
- [the compound co-treated with indirubin] results in increased expression of and results in increased cleavage of BAX protein (PMID 25789073)
- [the compound co-treated with indirubin] results in increased expression of BAX mRNA (PMID 25789073)
- the compound results in increased expression of and results in increased cleavage of BAX protein (PMID 25789073)
- [2-(4-morpholinyl)-8-phenyl-4H-1-benzopyran-4-one co-treated with the compound] results in decreased expression of BCL2 protein (PMID 30542770)
- [the compound co-treated with indirubin] results in decreased expression of BCL2 mRNA (PMID 25789073)
- STAT3 protein inhibits the reaction [the compound results in decreased expression of BCL2 mRNA] (PMID 39788167)
- the compound results in decreased expression of and results in decreased activity of BCR protein mutant form (PMID 12421474)
- [the compound co-treated with indirubin] results in increased expression of CASP3 mRNA (PMID 25789073)
- the compound promotes the reaction [2-(4-morpholinyl)-8-phenyl-4H-1-benzopyran-4-one results in increased cleavage of CASP3 protein] (PMID 30542770)
- the compound results in increased degradation of and results in increased activity of CASP3 protein (PMID 18298901)
- Sorafenib promotes the reaction [the compound results in decreased expression of GPX4 protein] (PMID 36321791)
- 2-(2-amino-3-methoxyphenyl)-4H-1-benzopyran-4-one inhibits the reaction [the compound analog results in increased expression of ITGAM mRNA] (PMID 18778786)
- 2-(2-amino-3-methoxyphenyl)-4H-1-benzopyran-4-one inhibits the reaction [the compound analog results in increased expression of ITGAM protein] (PMID 18778786)
- 4-(4-fluorophenyl)-2-(4-hydroxyphenyl)-5-(4-pyridyl)imidazole promotes the reaction [the compound analog results in increased expression of ITGAM mRNA] (PMID 18778786)
- 4-(4-fluorophenyl)-2-(4-hydroxyphenyl)-5-(4-pyridyl)imidazole promotes the reaction [the compound analog results in increased expression of ITGAM protein] (PMID 18778786)
- Hydrogen Peroxide promotes the reaction [the compound results in increased expression of ITGAM protein] (PMID 19996592)
- pyrazolanthrone promotes the reaction [the compound analog results in increased expression of ITGAM mRNA] (PMID 18778786)
- pyrazolanthrone promotes the reaction [the compound analog results in increased expression of ITGAM protein] (PMID 18778786)
- the compound promotes the reaction [2-(4-morpholinyl)-8-phenyl-4H-1-benzopyran-4-one results in increased cleavage of PARP1 protein] (PMID 30542770)
- ferrostatin-1 inhibits the reaction [the compound results in decreased phosphorylation of RAF1 protein] (PMID 36321791)
- [the compound results in decreased expression of SIRT1 protein] which results in increased expression of TP53 protein (PMID 18298901)
- SIRT1 protein results in decreased susceptibility to the compound (PMID 18298901)
- Wortmannin promotes the reaction [the compound results in decreased expression of SIRT1 protein] (PMID 18298901)
- STAT3 protein promotes the reaction [the compound results in decreased expression of SLC2A1 protein] (PMID 39788167)
- Sorafenib promotes the reaction [the compound results in decreased expression of SLC7A11 protein] (PMID 36321791)
- the compound results in decreased expression of and results in decreased phosphorylation of STAT3 protein (PMID 39788167)
- the compound results in increased expression of and results in increased phosphorylation of TP53 protein (PMID 18298901)
- sirtinol promotes the reaction [the compound results in increased expression of and results in increased phosphorylation of TP53 protein] (PMID 18298901)
- Wortmannin promotes the reaction [the compound results in increased expression of and results in increased phosphorylation of TP53 protein] (PMID 18298901)

Effects on cell and tissue processes:
- the compound analog results in increased apoptotic process, in MCF-7 Cells (PMID 30320388)
- the compound analog results in increased apoptotic process, in Breast, Cell Line, Tumor (PMID 30320388)
- the compound results in increased apoptotic process, in B-Lymphocytes, Cell Line, Tumor (PMID 24026139, 24648990, 25789073)
- the compound results in increased apoptotic process, in Jurkat Cells (PMID 24648990)
- the compound results in increased apoptotic process, in Blood, Cell Line, Tumor (PMID 24192507, 39788167)
- the compound results in increased apoptotic process, in Bone Marrow, Leukocytes, Mononuclear, Cells, Cultured (PMID 28963909)
- the compound results in increased apoptotic process, in MCF-7 Cells (PMID 29620191)
- the compound results in increased apoptotic process, in Liver, Cell Line, Tumor (PMID 30542770)
- the compound results in increased apoptotic process, in Bone Marrow, Myeloid Cells, Cell Line, Tumor (PMID 36098742)
- the compound results in increased apoptotic process, in Lung, Cell Line, Tumor (PMID 36321791)
- [indirubin co-treated with the compound] results in increased apoptotic process, in B-Lymphocytes, Cell Line, Tumor (PMID 25789073)
- STAT3 protein inhibits the reaction [the compound results in increased apoptotic process], in Blood, Cell Line, Tumor (PMID 39788167)
- the compound affects ATP metabolic process, in Blood, Cell Line, Tumor (PMID 39788167)
- [the compound affects ATP metabolic process] which results in decreased abundance of Adenosine Triphosphate, in Blood, Cell Line, Tumor (PMID 39788167)
- the compound results in decreased ATP metabolic process, in Bone Marrow, Myeloid Cells, Cell Line, Tumor (PMID 36098742)
- [the compound results in decreased ATP metabolic process] which results in decreased abundance of Adenosine Triphosphate, in Bone Marrow, Myeloid Cells, Cell Line, Tumor (PMID 36098742)
- the compound analog results in decreased cell growth, in MCF-7 Cells (PMID 30320388)
- the compound analog results in decreased cell growth, in Breast, Cell Line, Tumor (PMID 30320388)
- the compound results in decreased cell growth, in MCF-7 Cells (PMID 29620191)
- chloroquine diphosphate affects the reaction [the compound analog results in decreased cell growth], in Breast, Cell Line, Tumor (PMID 30320388)
- the compound results in decreased cell population proliferation, in B-Lymphocytes, Cell Line, Tumor (PMID 24026139, 24648990, 25789073)
- the compound results in decreased cell population proliferation, in Jurkat Cells (PMID 24648990)
- the compound results in decreased cell population proliferation, in HL-60 Cells (PMID 24192507)
- the compound results in decreased cell population proliferation, in Blood, Cell Line, Tumor (PMID 24192507)
- the compound results in decreased cell population proliferation, in Bone Marrow, Leukocytes, Mononuclear, Cells, Cultured (PMID 28963909)
- [indirubin co-treated with the compound] results in decreased cell population proliferation, in B-Lymphocytes, Cell Line, Tumor (PMID 25789073)
- the compound affects cellular iron ion homeostasis, in Lung, Cell Line, Tumor, Intracellular Space (PMID 36321791)
- [the compound affects cellular iron ion homeostasis] which results in increased abundance of Iron, in Lung, Cell Line, Tumor, Intracellular Space (PMID 36321791)
- ferrostatin-1 inhibits the reaction [[the compound affects cellular iron ion homeostasis] which results in increased abundance of Iron], in Lung, Cell Line, Tumor, Intracellular Space (PMID 36321791)
- the compound results in decreased cellular metabolic process, in Hep G2 Cells (PMID 30542770)
- the compound results in decreased cellular metabolic process, in Liver, Cell Line, Tumor (PMID 30542770)
- the compound results in decreased cellular metabolic process, in Bone Marrow, Myeloid Cells, Cell Line, Tumor (PMID 36098742)
- the compound results in decreased cellular metabolic process, in Lung, Cell Line, Tumor (PMID 36321791)
- the compound results in decreased cellular metabolic process, in A549 Cells (PMID 36321791)
- the compound results in decreased cellular metabolic process, in Blood, Cell Line, Tumor (PMID 39788167)
- ferrostatin-1 inhibits the reaction [the compound results in decreased cellular metabolic process], in Lung, Cell Line, Tumor (PMID 36321791)
- Sorafenib promotes the reaction [the compound results in decreased cellular metabolic process], in Lung, Cell Line, Tumor (PMID 36321791)
- the compound results in increased erythrocyte differentiation, in Blood, Cell Line, Tumor (PMID 24192507)
- [the compound affects mitotic cell cycle process] which results in decreased G0 to G1 transition, in Bone Marrow, Myeloid Cells, Cell Line, Tumor (PMID 36098742)
- [the compound results in increased negative regulation of mitotic cell cycle] which results in increased G0 to G1 transition, in Liver, Cell Line, Tumor (PMID 30542770)
- [the compound affects mitotic cell cycle process] which results in increased G2/M transition of mitotic cell cycle, in Bone Marrow, Myeloid Cells, Cell Line, Tumor (PMID 36098742)
- the compound affects glucose import, in Blood, Cell Line, Tumor (PMID 39788167)
- [the compound affects glucose import] which results in decreased uptake of Glucose, in Blood, Cell Line, Tumor (PMID 39788167)
- STAT3 protein inhibits the reaction [[the compound affects glucose import] which results in decreased uptake of Glucose], in Blood, Cell Line, Tumor (PMID 39788167)
- the compound affects glutathione metabolic process, in Lung, Cell Line, Tumor (PMID 36321791)
- [the compound affects glutathione metabolic process] which results in decreased abundance of Glutathione, in Lung, Cell Line, Tumor (PMID 36321791)
- ferrostatin-1 inhibits the reaction [[the compound affects glutathione metabolic process] which results in decreased abundance of Glutathione], in Lung, Cell Line, Tumor (PMID 36321791)
- the compound results in decreased glycolytic process, in Blood, Cell Line, Tumor (PMID 39788167)
- [the compound affects lactate transport] which results in decreased import of Lactic Acid, in Blood, Cell Line, Tumor (PMID 39788167)
- STAT3 protein inhibits the reaction [[the compound affects lactate transport] which results in decreased import of Lactic Acid], in Blood, Cell Line, Tumor (PMID 39788167)
- the compound results in increased lipid oxidation, in Lung, Cell Line, Tumor (PMID 36321791)
- [the compound results in increased lipid oxidation] which results in increased abundance of Malondialdehyde, in Lung, Cell Line, Tumor (PMID 36321791)
- the compound results in decreased mitochondrion organization, in Lung, Cell Line, Tumor, Mitochondria (PMID 36321791)
- the compound affects mitotic cell cycle process, in Bone Marrow, Myeloid Cells, Cell Line, Tumor (PMID 36098742)
- [the compound affects mitotic cell cycle process] which results in increased mitotic S phase, in Bone Marrow, Myeloid Cells, Cell Line, Tumor (PMID 36098742)
- the compound affects NADP metabolic process, in Blood, Cell Line, Tumor (PMID 39788167)
- [the compound affects NADP metabolic process] which results in decreased abundance of NADP, in Blood, Cell Line, Tumor (PMID 39788167)
- the compound results in increased negative regulation of cell population proliferation, in Myeloid Cells, Cell Line, Tumor (PMID 32431489)
- the compound analog results in increased negative regulation of mitotic cell cycle, in MCF-7 Cells (PMID 30320388)
- the compound analog results in increased negative regulation of mitotic cell cycle, in Breast, Cell Line, Tumor (PMID 30320388)
- the compound results in increased negative regulation of mitotic cell cycle, in Precursor Cells, B-Lymphoid, Cell Line, Tumor (PMID 24989285)
- the compound results in increased negative regulation of mitotic cell cycle, in Liver, Cell Line, Tumor (PMID 30542770)
- the compound results in increased positive regulation of apoptotic DNA fragmentation, in Precursor Cells, B-Lymphoid, Cell Line, Tumor (PMID 24989285)
- the compound results in decreased positive regulation of cell population proliferation, in Precursor Cells, B-Lymphoid, Cell Line, Tumor (PMID 24989285)
- the compound analog results in increased reactive oxygen species biosynthetic process, in MCF-7 Cells (PMID 30320388)
- the compound analog results in increased reactive oxygen species biosynthetic process, in Breast, Cell Line, Tumor (PMID 30320388)
- the compound affects reactive oxygen species metabolic process, in Lung, Cell Line, Tumor, Intracellular Space (PMID 36321791)
- [the compound affects reactive oxygen species metabolic process] which results in increased abundance of Reactive Oxygen Species, in Lung, Cell Line, Tumor, Intracellular Space (PMID 36321791)
- the compound affects regulation of mitochondrial membrane potential, in Liver, Cell Line, Tumor, Mitochondria (PMID 30542770)
- the compound affects regulation of mitochondrial membrane potential, in Lung, Cell Line, Tumor, Mitochondria (PMID 36321791)
- the compound results in increased release of cytochrome c from mitochondria, in Liver, Cell Line, Tumor, Mitochondria (PMID 30542770)
- the compound analog results in decreased wound healing, spreading of cells, in MCF-7 Cells (PMID 30320388)
- the compound analog results in decreased wound healing, spreading of cells, in Breast, Cell Line, Tumor (PMID 30320388)

Compound: arsenic disulfide (MeSH C058317)
